MNXR115051: cyclopropane-fatty-acyl-phospholipid synthase

Reaction: S-adenosyl-L-homocysteine + a [phospholipid] fatty acid containing cis cyclopropane = S-adenosyl-L-methionine + a [phospholipid] cis-olefinic fatty acid
Not balanced or not checked.
Compounds:
- S-adenosyl-L-homocysteine (MNXM1102167; chebi:57856), C14H20N6O5S, charge 0, SMILES NC1=NC=NC2=C1N=CN2[C@@H]1O[C@H](CSCC[C@H]([NH3+])C(=O)[O-])[C@@H](O)[C@H]1O
- a [phospholipid] fatty acid containing cis cyclopropane (MNXM1563052; metacycM:Phospholipid-Cis-Cyclopropane-Fatty-Acids), C13H23O*, charge 0, SMILES [*]C(=O)CCCCCCC[C@@H]1C[C@@H]1CC
- S-adenosyl-L-methionine (MNXM1363767; chebi:59789), C15H23N6O5S, charge 1, SMILES C[S+](CC[C@H]([NH3+])C(=O)[O-])C[C@H]1O[C@@H](N2C=NC3=C2N=CN=C3N)[C@H](O)[C@@H]1O
- a [phospholipid] cis-olefinic fatty acid (MNXM743995; metacycM:Phospholipid-Cis-Olefinic-Fatty-Acids), C12H21O*, charge 0, SMILES [*]C(=O)CCCCCCC/C=C\CC
EC numbers: 2.1.1.79 (cyclopropane-fatty-acyl-phospholipid synthase)

The same reaction in each source database:
- MetaCyc 2.1.1.79-RXN: S-adenosyl-L-methionine + a [phospholipid] cis-olefinic fatty acid => a [phospholipid] fatty acid containing cis cyclopropane + S-adenosyl-L-homocysteine + H+
